eif3hb (ZFIN:ZDB-GENE-051030-42)
Organism: Danio rerio
Type: Gene Ontology causal activity model

Annotated activities:
- eif3hb acts causally upstream of or within heart development [mutant phenotype: PMID 20503360]
- eif3hb acts causally upstream of or within brain development [mutant phenotype: PMID 20503360]